hexamethylene bisacetamide
Homo sapiens, Comparative Toxicogenomics Database, MeSH C014026

Hexamethylene bisacetamide results in increased expression of protein:
- EIF6, SIN3B, SRSF1, TUBB4B (PMID 17569113)
- CDKN1A, ITGAM, JUN (PMID 10597302)
- HOXA9 (PMID 16973558)

Hexamethylene bisacetamide affects the expression of:
- BAX, BCL2, BCL2L1 (PMID 15543656)

Hexamethylene bisacetamide results in increased expression of mRNA:
- CDKN1A, CDKN1B (PMID 17349212)
- CSF1R (PMID 8445950)

Hexamethylene bisacetamide results in decreased expression of protein:
- MYB, MYC (PMID 10597302)
- NPM1 (PMID 17569113)

Hexamethylene bisacetamide results in decreased expression of mRNA:
- CCNE1, CD44 (PMID 17349212)

Hexamethylene bisacetamide results in decreased expression of protein mutant form:
- DUSP6 (PMID 17569113)

Hexamethylene bisacetamide results in increased phosphorylation of protein:
- JUN (PMID 10597302)

Hexamethylene bisacetamide results in decreased phosphorylation of protein:
- RB1 (PMID 10597302)

Interactions in context:
- [Tretinoin co-treated with Arsenic Trioxide co-treated with hexamethylene bisacetamide] results in increased expression of BCL2A1 mRNA (PMID 12130515)
- [Tretinoin co-treated with hexamethylene bisacetamide] results in increased expression of BCL2A1 mRNA (PMID 12130515)
- [Tretinoin co-treated with hexamethylene bisacetamide] results in increased expression of CDKN1A mRNA (PMID 12130515)
- [Tretinoin co-treated with Arsenic Trioxide co-treated with hexamethylene bisacetamide] results in increased expression of CEBPE mRNA (PMID 12130515)
- [Tretinoin co-treated with hexamethylene bisacetamide] results in increased expression of CEBPE mRNA (PMID 12130515)
- [Hemin co-treated with hexamethylene bisacetamide] inhibits the reaction [CHD4 protein binds to OGT protein] (PMID 27231347)
- [Hemin co-treated with hexamethylene bisacetamide] inhibits the reaction [thiamet G results in increased O-linked glycosylation of CHD4 protein] (PMID 27231347)
- [Hemin co-treated with hexamethylene bisacetamide] results in decreased O-linked glycosylation of CHD4 protein (PMID 27231347)
- [Tretinoin co-treated with hexamethylene bisacetamide] results in increased expression of IFIT3 mRNA (PMID 12130515)
- [Tretinoin co-treated with Arsenic Trioxide co-treated with hexamethylene bisacetamide] results in decreased expression of MPO mRNA (PMID 12130515)
- [Tretinoin co-treated with hexamethylene bisacetamide] results in increased cleavage of PML protein mutant form (PMID 12130515)
- [Tretinoin co-treated with hexamethylene bisacetamide] results in increased cleavage of RARA protein mutant form (PMID 12130515)

Effects on cell and tissue processes:
- hexamethylene bisacetamide results in increased apoptotic process, in U937 Cells (PMID 10597302)
- hexamethylene bisacetamide results in increased apoptotic process, in B-Lymphocytes, Cell Line, Tumor (PMID 26941288)
- TP53 protein promotes the reaction [hexamethylene bisacetamide results in increased apoptotic process], in U937 Cells (PMID 10597302)
- hexamethylene bisacetamide results in increased negative regulation of mitotic cell cycle, in B-Lymphocytes, Cell Line, Tumor (PMID 26941288)
- hexamethylene bisacetamide promotes the reaction [(+)-JQ1 compound results in increased release from viral latency], in Jurkat Cells (PMID 22952229)
- hexamethylene bisacetamide results in increased release from viral latency, in Jurkat Cells (PMID 22952229)
- (+)-JQ1 compound promotes the reaction [hexamethylene bisacetamide results in increased release from viral latency], in Jurkat Cells (PMID 22952229)
